MNXR121779: reaction in the MetaNetX namespace

Reaction: 2-hydroxy-2-methylpropanenitrile (MNXM2066) + an oxidized flavin (MNXM729100) + H2O (WATER) = a reduced flavin (MNXM728238) + O2 (MNXM735438) + 2-methylpropanenitrile (MNXM8069)
Not balanced or not checked.

The same reaction in each source database:
- MetaCyc RXN-5082: 2-methylpropanenitrile + dioxygen + a reduced [NADPH-hemoprotein reductase] => 2-hydroxy-2-methylpropanenitrile + an oxidized [NADPH-hemoprotein reductase] + H2O
